One subsystem of Konduru2020 - Genome-scale metabolic reconstruction and in silico analysis of rice leaf blight pathogen, Xanthomonas oryzae (BioModels MODEL1912100001), a genome-scale metabolic model of Xanthomonas oryzae: 11 reactions and 15 genes.

1. FCHPOR, EC 1.11.1.5
   2 Ferrocytochrome c + Hydrogen peroxide + 2 H+ -> 2 Ferricytochrome c + 2 H2O  (cytosol or cell or cytosol)
   Genes: XOO0119 or XOO3031

2. Superoxide dismutase, EC 1.15.1.1
   2 H+ + 2 Superoxide anion -> Hydrogen peroxide + O2  (cytosol or cell or cytosol)
   Genes: XOO4481 or XOO4482 or XOO3208 or XOO2828

3. FDNOR, EC 1.18.1.2
   2 reduced ferredoxin + H+ + NADP+ -> 2 oxidized ferredoxin + NADPH  (cytosol or cell or cytosol)
   Genes: XOO2338

4. ACYP1, EC 3.6.1.7
   3-Phospho-D-glyceroyl phosphate + H2O -> 3-Phospho-D-glycerate + H+ + Phosphate  (cytosol or cell or cytosol)
   Genes: XOO3613

5. Arabinose-5-phosphate isomerase, EC 5.3.1.13
   D-Ribulose 5-phosphate <-> D-Arabinose 5-phosphate  (cytosol or cell or cytosol)
   Genes: XOO1289

6. QRr, EC 1.6.5.5
   H+ + NADPH + Ubiquinone-8 -> NADP+ + Ubiquinol-8  (cytosol or cell or cytosol)
   Genes: XOO3697

7. 4AHD2, EC 4.2.1.96
   4a-hydroxy-tetrahydrobiopterin <-> 6,7-Dihydrobiopterin + H2O  (cytosol or cell or cytosol)
   Genes: XOO3067

8. DAADP, EC 3.4.13.22
   D-Alanyl-D-alanine + H2O <-> 2 D-Alanine  (cytosol or cell or cytosol)
   Genes: XOO4099

9. S17BPGPL, EC 4.1.2.13
   Sedoheptulose 1,7-bisphosphate <-> Dihydroxyacetone phosphate + D-Erythrose 4-phosphate  (cytosol or cell or cytosol)
   Genes: XOO3412

10. S7PPT, EC 2.7.1.90
   Diphosphate + Sedoheptulose 7-phosphate -> H+ + Phosphate + Sedoheptulose 1,7-bisphosphate  (cytosol or cell or cytosol)
   Genes: XOO0962

11. S17BPH, EC 3.1.3.11
   H2O + Sedoheptulose 1,7-bisphosphate -> Phosphate + Sedoheptulose 7-phosphate  (cytosol or cell or cytosol)
   Genes: XOO0015

Subsystem: Unassigned